A KEGG ortholog group

The ortholog described above: nucleolar protein TMA23
KEGG ortholog K14796
Symbol: TMA23

Genes in model organisms:
* Saccharomyces cerevisiae (budding yeast): TMA23
* Schizosaccharomyces pombe (fission yeast): tma23
